EC 4.2.1.56: itaconyl-CoA hydratase (BRENDA)
Reaction: citramalyl-CoA = itaconyl-CoA + H2O
Class: Lyases > Carbon-oxygen lyases > Hydro-lyases
Synonyms: Hydratase, itaconyl coenzyme A, Itaconyl coenzyme A hydratase, Itaconyl-CoA hydratase, ICH, RipB, IchA
KEGG pathways: C5-Branched dibasic acid metabolism
MetaCyc pathways: itaconate degradation

Protein:
- Pseudomonas sp., Pseudomonas aeruginosa, Pseudomonas aeruginosa PA0878, Yersinia pestis, Yersinia pestis Y2384 [Cooper 1964, Sasikaran 2014]
- A0A172ML99; Aspergillus terreus, Aspergillus terreus LYT10 [Chen 2016]

Natural substrates and products:
- Itaconyl-CoA + H2O -> ? (enzyme is involved in itaconate catabolism); Pseudomonas sp., Pseudomonas sp. B2aba [Cooper 1964]
- Itaconyl-CoA + H2O -> Citramalyl-CoA (the enzyme is involved in the catabolic pathway of itaconic acid. Although Aspergillus terreus LYT10 can catabolize itaconic acid, it cannot grow in the medium using itaconic acid (with concentrations from 5 to 40 g/l) as the sole carbon source); Aspergillus terreus, Aspergillus terreus LYT10 [Chen 2016]
- itaconyl-CoA + H2O <=> (S)-citramalyl-CoA; Pseudomonas aeruginosa, Yersinia pestis, Yersinia pestis Y2384, Pseudomonas aeruginosa PA0878 [Sasikaran 2014]

Substrates and products:
- (S)-citramalyl-CoA <=> itaconyl-CoA + H2O; Pseudomonas aeruginosa, Yersinia pestis, Yersinia pestis Y2384, Pseudomonas aeruginosa PA0878 [Sasikaran 2014]
- Itaconyl-CoA + H2O -> Citramalyl-CoA; Pseudomonas sp., Pseudomonas sp. B2aba, Aspergillus terreus, Aspergillus terreus LYT10 [Cooper 1964, Chen 2016]
- mesaconyl-C4-CoA + H2O <=> itaconyl-CoA; Pseudomonas aeruginosa, Yersinia pestis, Yersinia pestis Y2384, Pseudomonas aeruginosa PA0878 [Sasikaran 2014]

Metals and ions:
- the enzyme does not require divalent metal ions; Pseudomonas aeruginosa, Yersinia pestis [Sasikaran 2014]

KM:
- 0.034 mM for itaconyl-CoA (at pH 7.5 and 45°C); Pseudomonas aeruginosa [Sasikaran 2014]
- 0.12 mM for itaconyl-CoA (at pH 7.5 and 45°C); Yersinia pestis [Sasikaran 2014]
- 0.14 mM for (S)-citramalyl-CoA (at pH 7.5 and 45°C); Pseudomonas aeruginosa [Sasikaran 2014]
- 0.31 mM for mesaconyl-C4-CoA (at pH 7.5 and 45°C); Pseudomonas aeruginosa [Sasikaran 2014]
- 0.49 mM for (S)-citramalyl-CoA (at pH 7.5 and 45°C); Yersinia pestis [Sasikaran 2014]
- 0.51 mM for mesaconyl-C4-CoA (at pH 7.5 and 45°C); Yersinia pestis [Sasikaran 2014]

kcat/KM:
- 4.4 mM-1 s-1 for (S)-citramalyl-CoA (at pH 7.5 and 45°C); Yersinia pestis [Sasikaran 2014]
- 415 mM-1 s-1 for itaconyl-CoA (at pH 7.5 and 45°C); Pseudomonas aeruginosa [Sasikaran 2014]
- 415.4 mM-1 s-1 for (S)-citramalyl-CoA (at pH 7.5 and 45°C); Pseudomonas aeruginosa [Sasikaran 2014]
- 4651 mM-1 s-1 for mesaconyl-C4-CoA (at pH 7.5 and 45°C); Pseudomonas aeruginosa [Sasikaran 2014]
- 52.2 mM-1 s-1 for itaconyl-CoA (at pH 7.5 and 45°C); Yersinia pestis [Sasikaran 2014]
- 98.8 mM-1 s-1 for mesaconyl-C4-CoA (at pH 7.5 and 45°C); Yersinia pestis [Sasikaran 2014]

Function:
- metabolism (the enzyme is involved in the catabolic pathway of itaconic acid); Aspergillus terreus [Chen 2016]

Expression:
- up-regulated (upregulated at both transcription and protein levels, when 40 g/l of exogenous itaconic acid is added into the medium at the beginning of fermentation); Aspergillus terreus [Chen 2016]

Cloning:
- expressed in Escherichia coli BL21(DE3) cells; Pseudomonas aeruginosa, Yersinia pestis [Sasikaran 2014]
- expression in Escherichia coli BL21 (DE3); Aspergillus terreus [Chen 2016]

Names used:
- ICH; Pseudomonas aeruginosa, Yersinia pestis [Sasikaran 2014]
- IchA; Aspergillus terreus [Chen 2016]
- RipB; Pseudomonas aeruginosa, Yersinia pestis [Sasikaran 2014]

References:
[Cooper 1964] Cooper, R.A.; Kornberg, H.L. The utilization of itaconate by Pseudomonas sp. (1964), Biochem. J., 91, 82-91.
[Sasikaran 2014] Sasikaran, J.; Ziemski, M.; Zadora, P.K.; Fleig, A.; Berg, I.A. Bacterial itaconate degradation promotes pathogenicity (2014), Nat. Chem. Biol., 10, 371-377.
[Chen 2016] Chen, M.; Huang, X.; Zhong, C.; Li, J.; Lu, X. Identification of an itaconic acid degrading pathway in itaconic acid producing Aspergillus terreus (2016), Appl. Microbiol. Biotechnol., 100, 7541-7548 .